Organism: Homo sapiens

Regulation collected from pathway and interaction resources:
- AR (Androgen receptor) regulates transcription of [this gene product] [HTRIdb; PMID 20610535]

Intercellular roles and location: intracellular, receptor, transmembrane

Target: SLC35D2
Identifier: Q76EJ3
Protein name: Nucleotide sugar transporter SLC35D2